trovafloxacin (part 1 of 2)
Mus musculus, Comparative Toxicogenomics Database, MeSH C080163

Trovafloxacin results in decreased expression of mRNA:
- Aars1, Aarsd1, Aatk, Abca2, Abca5, Abca7, Abca8b, Abcb7, Abcd2, Abhd15, Acap1, Acot3, Acot4, Acot5, Acsf3, Acss1, Acss2, Actr3b, Adam3, Adamts4, Adap2, Add3, Adgrl1, Adgrv1, Adh7, Adm, Afap1l1, Agbl3, Agbl5, Agl, Agmo, Gpat3, Agtpbp1, Ahcyl1, Ahi1, Akap7, Akna, Akr1b7, Aldh16a1, Aldh18a1, Aldh1l2, Alms1, Amacr, Amdhd2, Amotl1, Amotl2, Amz1, Anapc1, Anapc5, Ang, Angel1, Angel2, Angptl6, Ankle1, Ankrd55, Ankzf1, Anln, Anxa9, Ap1g2, Ap5z1, Apeh, Appbp2os, Aqp9, Arhgap19, Arhgap26, Arhgap33, Arhgap6, Arhgef17, Arhgef3, Arhgef39, Arid5a, Arl11, Arl4c, Armc2, Arrb1, Arsa, Asb10, Asf1b, Asns, Aspm, Aspscr1, Asrgl1, Atf4, Atf5, Atm, Atp11c, Atp1a3, Atp8a1, Atr, Aunip, Aurka, Aurkb, B4galnt2, Baiap2l1, Bambi-ps1, Bard1, Bcat1, Bcdin3d, Bco2, Bend6, Birc5, Blm, Bmf, Bok, Bora, Borcs5, Bphl, Brca1, Brca2, Brdt, Brip1, Bub1, Bub1b, C1qtnf6, C1rl, C2cd5, Cacna1d, Cad, Calhm2, Camkk2, Ca12, Ca7, Card11, Cars1, Cbfa2t3, Cbs, Cc2d1b, Cc2d2a, Ccdc15, Ccdc163, Ccdc18, Ccdc181, Ccdc34, Ccdc62, Ccdc91, Ccna2, Ccnb1, Ccnb2, Ccng2, Ccsap, Cd101, Cd109, Cd200r2, Cd200r4, Cd244a, Cd24a, Cd27, Cd33, Cd5, Cd86 (PMID 35537566)
- Cdc20, Cdc25b, Cdc25c, Cdca2, Cdca3, Cdca5, Cdca8, Cdin1, Cdk1, Cdk10, Cdk5rap2, Cdkn2c, Cdkn2d, Cdkn3, Cdon, Cdsn, Ceacam2, Cebpg, Celf6, Cenpa, Cenpe, Cenpf, Cenpi, Cenpk, Cenpl, Cenpm, Cenpn, Cenpp, Cenpq, Cenpu, Cep128, Cep131, Cep162, Cep192, Cep290, Cep55, Cep57l1, Cep72, Cep78, Cep83, Cep83os, Cerkl, Chac1, Chd5, Chst1, Chst7, Chtf18, Cib2, Cip2a, Cit, Ckap2, Ckap2l, Ckap5, Clcn5, Cldn11, Clec2l, Clec4a1, Clec7a, Cln6, Clspn, Cmah, Cmbl, Cntln, Cntrl, Cntrob, Coasy, Col14a1, Col15a1, Coq10a, Coq2, Coro1b, Coro6, Coro7, Cox6a2, Cped1, Cpsf1, Cradd, Cryzl1, Csad, Cst7, Ctdsp1, Cth, Ctsc, Ctse, Ctsf, Cutc, Cyb5rl, Cyfip2, Cyp27a1, Cyp2u1, Cyp4f39, Cyren, D16Ertd472e, D3Ertd751e, D5Ertd605e, Dars2, Dbf4, Dcp1b, Ddit3, Ints6l, Ddx59, Dek, Dennd2d, Dennd4a, Depdc1a, Depdc1b, Depdc7, Deptor, Det1, Dgat2, Dgkg, Dguok, Dhrs3, Dhrs4, Diaph3, Disp3, Dixdc1, Dlgap5, Dnase2a, Dnmt1, Dnmt3aos, Dnmt3l, Dock11, Dock2, Dock9, Donson, Drc3, Dscc1, Dsn1, Dtnb, Dtnbp1, Dtx1, Dus1l, Dus4l, Dut, Dym, Dync2i2, Dzip3, E2f1, E2f7, E2f8, Ears2, Echdc2, Echdc3, Eci1, Ect2, Eef2k, Eef2kmt, Efcab11, Drc8 (PMID 35537566)
- Efcab5, Egfl7, Egr3, Eif2b2, Eif4ebp1, Eldr, Eme1, Eml6, Endog, Eno3, Enpp1, Enpp6, Entpd1, Epm2a, Eprs1, Ercc1, Ercc6l, Ermp1, Esco2, Espl1, Esr1, Esyt1, Esyt2, Evi5, Exd2, Extl1, Eya4, Ezh2, F10, F7, Faah, Faap100, Faf1, Fahd2a, Fam120c, Fam131a, Fam13c, Fam171a2, Fam171b, Antkmt, Calhm6, Tent5b, Cyria, Pimreg, Ripor3, Sack1d, Fanca, Fancb, Fancc, Fancd2, Fanci, Fbxo15, Fbxo48, Fbxo5, Fbxw10, Fcgr2b, Fdxr, Ffar4, Fgd4, Filip1l, Fkbp11, Fkbp15, Fkbp8, Fkbpl, Fmo5, Foxm1, Frat2, Fry, Fut8, Fuz, G2e3, Gaa, Gadd45a, Galc, Ganc, Gars1, Gas2, Gcat, Gen1, Gins2, Gipc1, Glmp, Glrp1, Gls2, Gnat2, Gnpat, Gnptg, Gpaa1, Gphn, Gpr155, Gpr160, Gpr176, Gpr19, Gpr34, Gpr35, Gpr65, Gpsm2, Gpt2, Haspin, Gstt2, Gtf3a, Gtpbp2, H1f0, H1f10, H1f2, H1f3, H1f4, H1f5, H2ac10, H2ac15, H2ac4, H2ac8, H2az2, H2ax, H2bc14, H2bc18, H2bc3, H2bc4, H2bc6, H2bc8, H2bc9, H3c10, H3c11, H3c13, H3c2, H3c3, H3c4, H3c6, H3c7, H3c8, H4c1, H4c11, H4c12, H4c18, H4c2, H4c3, H4c4, H4c6, H4c8, H4c9, Hacd4, Hacl1, Haus4, Haus5, Hcn2, Hdlbp, Hectd2os, Hemk1, Herc1, Herpud1 (PMID 35537566)
- Hip1r, Hirip3, Hltf, Hmgb1-ps1, Hmgb2, Hmgb3, Hmgn2-ps, Hmgn5, Hmmr, Hoxb5, Hp, Hs3st3b1, Hspb6, Hspb7, Htra2, Huwe1, Hyi, Hyls1, Iars1, Iars2, Icam2, Icam4, Idh2, Ier5l, Ifi213, Ifrd1, Ifrd2, Ift140, Ift172, Ighd, Ighj1, Ighm, Ikbkb, Il12rb2, Il16, Il18rap, Il21r, Immp2l, Impa2, Incenp, Invs, Iqgap3, Irf4, Isyna1, Itgax, Itgb5, Itpr1, Itpr2, Izumo4, Jade1, Jak3, Jaml, Jpx, Junos, Kansl1l, Kbtbd6, Kcna3, Kcnab2, Kcne3, Kctd12b, Poglut2, Kdr, Khk, Kif13a, Kif14, Kif15, Kif18a, Kif18b, Kif20a, Kif20b, Kif21b, Kif22, Kif23, Kif24, Kif2c, Kif4, Kifc5b, Klf11, Klf4, Klhl24, Klhl33, Knl1, Knstrn, Kntc1, Kptn, Ksr1, L1cam, L3hypdh, Lactb2, Lars1, Lbr, Ldlrad3, Lhx2, Lig1, Lin54, Lipn, Lix1, Lmnb1, Lmo4, Lockd, Lonp1, Lrp8, Lrrc63, Lrrc75a, Lrrc8c, Lrrcc1, Lrrk2, Lrrn4cl, Lrwd1, Ltbp2, Ltbp4, Lyl1, Macf1, Mad2l1, Maf, Man2a1, Man2a2, Map2k6, Mastl, Maz, Mblac1, Mcam, Mcf2l, Mcm5, Mcm7, Mcm8, Mcm9, Mdc1, Saxo6, Med14, Megf9, Melk, Mfsd1, Slc33a2, Slc60a2-ps2, Mgarp, Miip, Mir1a-1hg, Mir7652, Mis18a, Mis18bp1, Mki67, Mknk1, Mkrn2, Mlf1, Mnd1, Mob3b, Mpg, Pals2, Mr1 (PMID 35537566)
- Mrc1, Mrnip, Mroh1, Mrpl38, Msh3, Msh5, Mt2, Mtbp, Mtch1, Mtfr2, Mtg1, Mthfd1l, Mthfd2, Mttp, Mus81, Mutyh, Mxd3, Myadml2, Mybl2, Mycbp2, Myh14, Myh7b, Mylpf, Myo9a, Myom1, Myoz1, Mzf1, N4bp2l1, N4bp3, Naglu, Nars1, Nasp, Naxd, Nbas, Ncapd2, Ncapd3, Ncapg, Ncapg2, Ncaph, Ncaph2, Ncbp3, Ndc80, Nde1, Ndrg1, Ndufv1, Necab3, Nedd4l, Nedd9, Neil3, Nek1, Nek8, Nemp1, Neo1, Nes, Neurl1b, Nexn, Nfia, Nfil3, Nhsl2, Nid2, Nlrx1, Nmral1, Nnt, Nos1, Nos2, Noxred1, Nphp4, Npnt, Nsl1, Nt5dc2, n-TWcca7, Nudt6, Nuf2, Nup205, Nup210, Nupr1, Nusap1, Nxn, Nxph4, Ogfrl1, Oip5, Oplah, Optn, Or8d1b, Osbpl10, Osbpl1a, Osgep, P3h3, Pabir2, Pag1, Pald1, Paox, Pard6a, Parpbp, Pask, Pax6, Pbk, Pbx3, Pck2, Pclaf, Pcnt, Pcx, Pcyox1l, Pde4d, Pde6b, Pdpr, Pds5b, Pex7, Pgap1, Pgghg, Pgm2l1, Phf10, Phf19, Phf7, Phgdh, Phka2, Phkb, Pi16, Pi4ka, Pif1, Pign, Pigv, Pih1d1, Pih1d2, Pik3cg, Pira6, Piwil2, Pkmyt1, Plcg1, Plekhh2, Plk1, Plxna3, Plxnd1, Pms1, Poc1a, Pofut3, Pola1, Pold1, Pole, Polq, Polr3b, Pomt1, Ppfia4, Ppie, Ppm1m, Ppp1r3f, Ppp2r3a, Ppp3cb, Ppp3cc, Pram1 (PMID 35537566)
- Prc1, Prdm13, Prickle2, Prim1, Prim2, Prkar1b, Prkdc, Prkg2, Proser3, Prox2, Prox2os, Prss16, Prss36, Psat1, Psip1, Psph, Ptms, Ptpn5, Pts, Pttg1, Pxmp2, Pycr1, Qars1, Rab11fip4, Rab11fip4os1, Rab32, Racgap1, Rad23a, Rad50, Rad51, Rad51ap1, Rad51b, Rad51c, Rad54b, Rad54l, Radx, Ralgapa2, Ranbp3l, Rasal1, Rb1, Rbbp8, Rbl1, Rcbtb1, Rdh12, Rdh14, Rdm1, Recql4, Reep6, Rell1, Rfc2, Rfc5, Rft1, Slc52a2, Rfx2, Rhbdd3, Rhoj, Rhoq, Ric8a, Rmdn1, Rmi2, Rmnd1, Rnaseh2c, Rnd1, Rnd3, Rnf157, Rnf180, Rock2, Rora, Rpain, Rps6ka2, Rps6ka4, Rrm1, Rrm2, Rsph3b, Rtel1, Rtkn2, Rttn, Rubcnl, Runx2, Rwdd2a, S1pr1, Sapcd2, Sash3, Scap, Scd1, Scd4, Scel, Sclt1, Scly, Scml4, Scn11a, Scrn2, Sdf2l1, Selenbp1, Sell, Sema3e, Senp8, Septin10, Serhl, Serpinb12, Serpinf1, Setd6, Sgcb, Sgf29, Sgk1, Sgo1, Sgo2a, Sh2d6, Shc4, Shcbp1, Shcbp1l, Shisa3, Shmt1, Shmt2, Siah2, Siglece, Ska1, Ska3, Sla, Slamf9, Slc13a3, Slc17a5, Slc17a9, Slc18a2, Slc1a4, Slc1a5, Slc25a10, Slc25a40, Slc28a2, Slc29a1, Slc2a8, Slc30a9, Slc35f1, Slc38a7, Slc39a4, Slc43a3, Slc45a4, Slc46a3, Slc4a8, Slc6a9, Slc7a1, Slc7a11, Slc7a5, Slc9a9, Smad6, Smc2, Smc4, Smim14, Smpdl3b, Smtn, Snd1 (PMID 35537566)
- Snx25, Snx32, Soat2, Sorbs1, Sorbs3, Sorl1, Sp4, Spag5, Spata24, Spc24, Spc25, Spdl1, Spef1, Spg7, Spn, Ssbp4, Ssh2, St6gal1, Stard5, Stc2, Stil, Stkld1, Stmn1, Strbp, Stxbp5, Sun2, Surf1, Suv39h1, Svil, Syn3, Syne1, Syne2, Syt7, Tagap, Tanc2, Tarm1, Tars3, Tbc1d31, Tbc1d32, Tbl3, Tcam1, Tcea2, Tcf19, Tcof1, Tctn2, Tdp1, Tecpr1, Tfb1m, Tfdp2, Ticam2, Ticrr, Timeless, Tinf2, Tjp3, Tk1, Tln2, Tm7sf2, Tm9sf4, Tmc8, Tmco4, Tmco6, Tmem107, Tmem123, Tmem144, Tmem158, Tmem191, Tmem209, Tmem221, Tmem260, Tmem267, Tmem71, Tmem74, Tmem79, Tmem94, Tmpo, Tnfaip8l1, Tnfrsf9, Tnfsf14, Tnfsf18, Cnot12, Tns2, Top2a, Topbp1, Tpx2, Traf3ip3, Traip, Trib3, Trim37, Trim45, Trim46, Trim47, Trip13, Trmu, mt-Tn, Troap, Trpt1, Tsc22d3, Tshz1, Tspan10, Tspan13, Tspoap1, Tssk4, Tst, Ttc28, Ttc3, Ttc39a, Ttc39aos1, Ttc39b, Ttc7, Ttf2, Ttk, Ttll5, Tube1, Tubg1, Tubgcp2, Txndc15, Ube2t, Ube3b, Ube3d, Ubxn6, Uhrf1, Ulk2, Ulk4, Unc5b, Usp1, Usp2, Usp39, Utrn, Vash1, Vps13a, Vps13b, Vps13c, Vps16, Vwa8, Wdfy4, Wdhd1, Wdpcp, Wdr11, Wdr62, Wdr76, Wdr90, Wee1, Wnt2b, Wrn, Xkr5, Xpot, Ydjc, Zan, Zc3h6, Zcchc24 (PMID 35537566)
- Zcwpw1, Zfand4, Zfp346, Zfp420, Zfp457, Zfp473, Zfp580, Zfp882, Zfp940, Zwilch, Zyg11a (PMID 35537566)
- Birc2, Icam1 (PMID 32035082)
- Ppara (PMID 25689681)

Trovafloxacin results in increased expression of mRNA:
- Acat3, Ackr4, Acrbp, Acvrl1, Adam1a, Adam22, Adam33, Adam8, Adgre4, Adra1a, Aen, Ak1, Ak6, Aknaos, Alkbh4, Amh, Amigo3, Angptl3, Ankrd23, Ano7, Antxr2, Apbb3, Apc2, Apex2, Apoe, Arf2, Arl10, Arl4d, Arl6ip5, Armc7, Arv1, Asb6, Atg12, Atosb, Atp5mc3, Atp5me, Atp5mk, Atp6v0e2, Atxn7l3b, Batf2, Bbs9, Bcar3, Bdh1, Bdh2, Bet1l, Bloc1s2, Blzf1, Brd2, Bsdc1, Bst2, C1d, Camsap3, Cav1, Ccdc137, Ccdc74a, Ccdc86, Cfap184, Ccl22, Ccl3, Ccl4, Ccnd1, Ccnj, Ccnl1, Ccr10, Cd207, Cd300lb, Cd80, Cdc26, Cdc34, Cdk2ap2, Cdkn1a, Cdo1, Cenatac, Cfl2, Chadl, Chaserr, Chpf, Clec2d, Clip2, Clk1, Cmpk2, Cox4i2, Cpe, Cpeb4, Crebzf, Csrnp1, Cstf2t, Cttnbp2nl, Cux2, Cxcl2, Cyb5a, Cyb5d1, Cyth4, D5Ertd579e, Dancr, Daxx, Ddx23, Ddx6, Ddx60, Dennd5b, Dffb, Dgke, Dhx58, Dmac1, Dmpk, Dnah17, Dnd1, Dpf1, Dusp1, Dusp2, Dusp5, Dyrk1b, Dyrk3, Eaf1, Eda2r, Efnb3, Ei24, Eid1, Eid2b, Eif2ak2, Eif3s6-ps2, Eif4a2, Ell2, Elmo3, Epha2, Epm2aip1, Esd, Etv3, Evi2a, F12, Pheta1, Niban2, C1qtnf12, Entrep3, Fam222b, Sack1h, Fbxl12, Fbxo33, Fbxo36, Fbxw17, Fcf1, Fchsd1, Fgf22, Fignl2, Flrt2, Fnbp1l, Fnbp4, Fndc8, Fos, Fosl1 (PMID 35537566)
- Fosl2, Frs3, Fubp1, Fut4, Fzd8, Gadd45b, Gadd45g, Gal3st4, Gan, Gapdhs, Gas5, Drc4, Gbp2, Gbp2b, Gbp6, Gbp7, Gdap10, Gfod2, Gja1, Glis2, Glp2r, Gmfb, Gpatch3, Gpc1, Gpr17, Grhl1, Grin3b, Grwd1, Gtpbp6, Gt(ROSA)26Sor, Gtse1, Gvin2, H60b, Hbegf, Hdhd3, Hilpda, Hmga1b, Hmga2, Hmga2-ps1, Hnrnpa1, Hnrnpdl, Hnrnpl, Hoxb8, Icam1, Id1, Ier3, Ifi202b, Ifi35, Ifi44, Ifi44l, Ifit1, Ifit2, Ifit3, Ifitm3, Ifitm6, Igf1, Igf2bp1, Ighmbp2, Igsf3, Il15, Il18bp, Il1a, Il27, Ina, Inka2, Drc10, Irf7, Irgm1, Irgm2, Jag1, Jdp2, Jsrp1, Kbtbd11, Kbtbd8, Kcnn4, Khdc4, Kitl, Klhdc8b, Klhl12, Klhl42, Kpna2-ps, Lasp1, Lcat, Ldhal6b, Ldlrap1, Lekr1, Lenep, Lgals9, Lgr4, Lif, Lilrb4a, Lilrb4b, Llgl2, Lmna, Lncppara, Lpin3, Lrrc41, Lsm6, Luc7l, Lyz2, Magef1, Manbal, Mapk8ip3, Marcksl1, Marcksl1-ps3, Mcts2, Mdm2, Med10, Med20, Med22, Med29, Mfsd2a, Mgmt, Micall1, Micall2, Midn, Mief2, Mir22hg, Mir3064, Mir6516, Mix23, Mkrn3, Ifi211, Mok, Mpeg1, Mrps18b, Mtus2, Mul1, Mustn1, Mx2, Mybpc3, Myc, Mycbp, Mycl, Cops9, Myh10, Napb, Naprt, Neat1, Neb, Necap1, Nfatc1, Nfkbid, Nfkbiz, Nkain1, Nnat, Nr1d1, Nr4a1, Nr4a2, Nradd (PMID 35537566)
- Nrp, Nuak2, Nudt22, Nxnl1, Oas1b, Oas2, Oasl1, Oasl2, Oaz2-ps, Orai2, Ost4, Pabpc1l, Parp10, Parp14, Pcdhb12, Pcdhb14, Pcdhb16, Pcdhb22, Pde1b, Per1, Per2, Perm1, Pgam1-ps1, Phf11d, Phlda3, Pik3ap1, Pisd-ps1, Plau, Plcxd1, Pld6, Plekhn1, Plk2, Plk3, Plk-ps1, Plppr3, Pmepa1, Polr2d, Polr2k, Polr3g, Pomc, Pot1b, Potefam3e, Ppid, Ppifos, Ppm1f, Ppp1r10, Ppp1r11, Pramel12, Prdm1, Prkcg, Prkrip1, Prmt6, Procr, Prokr1, Prpf3, Prpf39, Prr7, Psd, Psenen, Psenen-ps, Ptbp2, Ptger1, Ptgs2, Pvt1, Ifi209, Rab26os, Rab7b, Rabggtb, Rac3, Ranbp6, Rasgef1b, Rassf1, Rassf8, Rbak, Rbm18, Rbm3os, Rbx1, Rc3h1, Rcan1, Rgcc, Rgs1, Rgs16, Rgs2, Rgs20, Rhbdd3, Rhbdf1, Rhbdl1, Rhod, Rhov, Carmil2, Rnf145, Rnf151, Rnf183, Rpl10a, Rpl18, Rpl35a-ps5, Rpl38-ps1, Rpl3l, Rpl7l1, Rpph1, Rps15a-ps4, Rps27l, Rsad2, Rsbn1, Rtp4, Rundc1, S100a3, Samd9l, Sbds, Scin, Sema4b, Sema6d, Serpinb6b, Serpine1, Sh3bp2, Sik1, Six1, Six5, Slc19a2, Slc23a1, Slc25a38, Slc27a3, Slc37a2, Slc45a3, Slc49a3, Slc4a3, Slc6a4, Slco4a1, Slfn2, Slfn4, Slfn5, Smarcd3, Smg7, Smim11, Tzmp1, Smim5, Smim7, Snapc4, Snhg1, Snhg12, Snhg15, Snhg16, Snhg17, Snhg20, Snhg3, Snhg7, Snora16a, Snora17, Snora23, Snora3 (PMID 35537566)
- Snora31, Snora43, Snora47, Snora52, Snora5c, Snora64, Snora65, Snora68, Snora70, Snora73a, Snora73b, Snora7a, Snora81, Snord104, Snord14d, Snord14e, Snord16a, Snord17, Snord19, Snord1c, Snord2, Snord22, Snord32a, Snord42b, Snord43, Snord47, Snord49a, Snord4a, Snord53, Snord55, Snord57, Snord58b, Snord69, Snord72, Snord73b, Snord8, Snord83b, Snord89, Snord99, Snrnp48, Snrpd3, Snx22, Socs3, Spag17, Spry2, Sptbn4, Src, Srgap3, Stx1a, Sulf2, Supt4a, Sycp1, Taf1a, Taf1c, Taf1d, Taf7, Tbc1d8, Tcaim, Tert, Tfrc, Tm2d3, Tmco5a, Tmem128, Tmem171, Tmem216, Tmod4, Tnfrsf10b, Tnfrsf11a, Tnfrsf4, Tnfsf13, Tnfsf13os, Tnip3, Tnnc1, Tor1aip2, Traf1, Traf2, Trafd1, Triap1, Trim11, Trim21, Trim25, Trim26, Trim30a, Trim34a, Trim34b, Trim39, Trim7, Trmt2a, Trmt44, mt-Ts1, Trp53inp1, Tsku, Tspyl2, Tsr1, Tstd2, Ttll3, Tug1, Tulp2, Ube2g2, Uck1, Umad1, Unc119b, Unkl, Upf1, Upk1a, Uqcc1, Urm1, Usp18, Usp27x, Uspl1, Vegfc, Vsig8, Wdr45b, Wdr86, Wfikkn1, Get1, Xaf1, Xylt2, Ykt6, Yy2, Chchd2l2, Zbp1, Zbtb48, Zbtb49, Zc2hc1c, Zc3h12c, Zfand2a, Zfas1, Zfp142, Zfp157, Zfp2, Zfp263, Zfp275, Zfp334, Zfp36, Zfp408, Zfp422, Zfp422-ps, Zfp449, Zfp462, Zfp469, Zfp513, Zfp52, Zfp551, Zfp574, Zfp579, Zfp58, Zfp59, Zfp599, Zfp60 (PMID 35537566)
- Zfp619, Zfp629, Zfp719, Zfp748, Zfp768, Zfp770, Zfp780b, Zfp791, Zfp799, Zfp809, Zfp84, Zfp85, Zfp870, Zfp930, Zfp955a, Zfp955b, Zfp960, Zfp976, Zfta, Zglp1, Zmat3, Znfx1, Znrd2, Zscan25, Zscan30, Zxda, Zxdb (PMID 35537566)
- Nfkbia, Tnfaip3 (PMID 32035082)
- Mir877 (PMID 27713024)
- Tnf (PMID 24525298)

Trovafloxacin results in increased phosphorylation of protein:
- Atf2, Mapkapk2 (PMID 24525298)
- H2ax (PMID 24817034)

Trovafloxacin results in increased activity of protein:
- Mapk1, Mapk3 (PMID 24525298)

Trovafloxacin results in increased expression of protein:
- Nfkbia (PMID 32035082)
- Tnf (PMID 24817034)

Trovafloxacin affects the localization of protein:
- Rela (PMID 32035082)

Trovafloxacin results in decreased uptake of protein:
- Tnf (PMID 19638433)

Trovafloxacin results in increased secretion of protein:
- Tnf (PMID 24525298)

Trovafloxacin results in increased susceptibility to protein:
- Tnf (PMID 19638433)

Interactions in context:
- [trovafloxacin co-treated with lipopolysaccharide, E coli O55-B5] results in increased expression of ADRB2 mRNA (PMID 18930950)
- [trovafloxacin co-treated with lipopolysaccharide, E coli O55-B5] results in increased expression of ANGPTL4 mRNA (PMID 18930950)
- [trovafloxacin co-treated with lipopolysaccharide, E coli O55-B5] results in increased expression of APEX1 mRNA (PMID 18930950)
- [trovafloxacin co-treated with lipopolysaccharide, E coli O55-B5] results in decreased expression of APOA5 mRNA (PMID 18930950)
- [trovafloxacin co-treated with lipopolysaccharide, E coli O55-B5] results in increased expression of ARID5B mRNA (PMID 18930950)
- pyrazolanthrone inhibits the reaction [trovafloxacin results in increased phosphorylation of ATF2 protein] (PMID 24525298)
- [trovafloxacin co-treated with lipopolysaccharide, E coli O55-B5] results in increased expression of B2M mRNA (PMID 18930950)
- [trovafloxacin co-treated with lipopolysaccharide, E coli O55-B5] results in increased expression of BHLHE40 mRNA (PMID 18930950)
- trovafloxacin inhibits the reaction [TNF protein results in increased expression of BIRC2 mRNA] (PMID 32035082)
- [trovafloxacin co-treated with lipopolysaccharide, E coli O55-B5] results in increased expression of BIRC3 mRNA (PMID 18930950)
- [trovafloxacin co-treated with lipopolysaccharide, E coli O55-B5] results in decreased expression of CAPRIN1 mRNA (PMID 18930950)
- [trovafloxacin co-treated with lipopolysaccharide, E coli O55-B5] results in decreased expression of CASD1 mRNA (PMID 18930950)
- [TNF protein co-treated with trovafloxacin] results in increased cleavage of CASP3 protein (PMID 19638433)
- [trovafloxacin co-treated with lipopolysaccharide, E coli O55-B5] results in increased expression of CCDC6 mRNA (PMID 18930950)
- trovafloxacin promotes the reaction [TNF protein results in increased expression of CCL2 protein] (PMID 19638433)
- [trovafloxacin co-treated with lipopolysaccharide, E coli O55-B5] results in decreased expression of CD8B mRNA (PMID 18930950)
- [trovafloxacin co-treated with lipopolysaccharide, E coli O55-B5] results in decreased expression of CDK16 mRNA (PMID 18930950)
- [trovafloxacin co-treated with lipopolysaccharide, E coli O55-B5] results in increased expression of CDKN1A mRNA (PMID 18930950)
- [trovafloxacin co-treated with lipopolysaccharide, E coli O55-B5] results in decreased expression of CEBPA mRNA (PMID 18930950)
- [trovafloxacin co-treated with lipopolysaccharide, E coli O55-B5] results in decreased expression of CHFR mRNA (PMID 18930950)
- [trovafloxacin co-treated with lipopolysaccharide, E coli O55-B5] results in increased expression of CHKA mRNA (PMID 18930950)
- [trovafloxacin co-treated with lipopolysaccharide, E coli O55-B5] results in increased expression of CLDN14 mRNA (PMID 18930950)
- [trovafloxacin co-treated with lipopolysaccharide, E coli O55-B5] results in decreased expression of CLINT1 mRNA (PMID 18930950)
- [trovafloxacin co-treated with lipopolysaccharide, E coli O55-B5] results in decreased expression of COMT mRNA (PMID 18930950)
- [trovafloxacin co-treated with lipopolysaccharide, E coli O55-B5] results in decreased expression of CRK mRNA (PMID 18930950)
- trovafloxacin promotes the reaction [TNF protein results in increased expression of CXCL1 protein] (PMID 19638433)
- [trovafloxacin co-treated with lipopolysaccharide, E coli O55-B5] results in increased expression of CXCL2 mRNA (PMID 18930950)
- trovafloxacin promotes the reaction [TNF protein results in increased expression of CXCL2 protein] (PMID 19638433)
- [trovafloxacin co-treated with lipopolysaccharide, E coli O55-B5] results in increased expression of CXCL3 mRNA (PMID 18930950)
- [trovafloxacin co-treated with lipopolysaccharide, E coli O55-B5] results in decreased expression of CYP7A1 mRNA (PMID 18930950)
- [trovafloxacin co-treated with lipopolysaccharide, E coli O55-B5] results in decreased expression of DDX17 mRNA (PMID 18930950)
- [trovafloxacin co-treated with lipopolysaccharide, E coli O55-B5] results in decreased expression of DERL2 mRNA (PMID 18930950)
- [trovafloxacin co-treated with lipopolysaccharide, E coli O55-B5] results in decreased expression of DNAJB2 mRNA (PMID 18930950)
- [trovafloxacin co-treated with lipopolysaccharide, E coli O55-B5] results in increased expression of DUSP16 mRNA (PMID 18930950)
- [trovafloxacin co-treated with lipopolysaccharide, E coli O55-B5] results in increased expression of DUSP8 mRNA (PMID 18930950)
- [trovafloxacin co-treated with lipopolysaccharide, E coli O55-B5] results in increased expression of EGFR mRNA (PMID 18930950)
- [trovafloxacin co-treated with lipopolysaccharide, E coli O55-B5] results in increased expression of EIF2S2 mRNA (PMID 18930950)
- [trovafloxacin co-treated with lipopolysaccharide, E coli O55-B5] results in decreased expression of EIF3A mRNA (PMID 18930950)
- [trovafloxacin co-treated with lipopolysaccharide, E coli O55-B5] results in increased expression of EIF6 mRNA (PMID 18930950)
- [trovafloxacin co-treated with lipopolysaccharide, E coli O55-B5] results in increased expression of ERRFI1 mRNA (PMID 18930950)
- [trovafloxacin co-treated with lipopolysaccharide, E coli O55-B5] results in increased expression of ETS2 mRNA (PMID 18930950)
- [Lipopolysaccharides co-treated with trovafloxacin] results in increased activity of F2 protein (PMID 19367693)
- [trovafloxacin co-treated with lipopolysaccharide, E coli O55-B5] results in decreased expression of FASN mRNA (PMID 18930950)
- [trovafloxacin co-treated with lipopolysaccharide, E coli O55-B5] results in decreased expression of FBXO9 mRNA (PMID 18930950)
- [Lipopolysaccharides co-treated with trovafloxacin] results in increased expression of FGA protein (PMID 19367693)
- [trovafloxacin co-treated with lipopolysaccharide, E coli O55-B5] results in increased expression of FOS mRNA (PMID 18930950)
